# Exencephaly
Organism: Homo sapiens
Source: DisGeNet, disease

Members (28):
1. BHMT, CCL2, CECR2, CSF2, CYP1A2, FOLR1, FOLR2, FUZ, GHRL, GLI3, GRHL3, IFNG, INS, MTHFD1, MTHFR, NAT2, NPY1R, PAX3, PRSS8, PYY, RRM1, SKI, SPINT2, TBXT, VANGL1, VANGL2, ZIC2, ZIC5